Mechanism by which VNS stimulates the vagus nerve to regulate inflammatory responsesVNS exerts anti-inflammatory effects by activating the HPA axis, CAP, and the vagus-spleen pathway
The mechanism and clinical research of vagus nerve electrical stimulation in the treatment of myocardial ischemia-reperfusion injury. Huanhui Wang, et al. iScience. 2026 Feb 20;29(2). PMC12915268, F2

Overview of the mechanism by which VNS stimulates the vagus nerve to regulate inflammatory responsesVNS exerts anti-inflammatory effects by activating the HPA axis, CAP, and the vagus-spleen pathway. HPA, hypothalamic-pituitary-adrenal; CAP, cholinergic anti-inflammatory pathway; VNS, vagus nerve stimulation; IL, interleukin; HSP, heat shock protein; LMW-HA, low molecular weight hyaluronic acid; CF, complement factors; ATP, adenosine triphosphate; CRH, adrenocorticotropin-releasing hormone; ACTH, adrenocorticotropic hormone; GC, glucocorticoid

Candidate Homo sapiens genes, from OCR of the figure and alias matching: CRH, GC, NLRP3, JAK2
